# SLC25A4
Organism: Homo sapiens
Identifier: P12235
Protein name: ADP/ATP translocase 1

Regulation collected from pathway and interaction resources:
LCK (Tyrosine-protein kinase Lck) acts on SLC25A4 [PhosphoSite, REACH, Sparser, iPTMnet; PMID 20007455, 22823520, 26210498]
PPID (Peptidyl-prolyl cis-trans isomerase D) activates SLC25A4 [HINT, HPRD, KEGG-MEDICUS; PMID 12149099, 14729611, 15033717]
SRC (Proto-oncogene tyrosine-protein kinase Src) acts on SLC25A4 [PhosphoSite, Sparser, iPTMnet; PMID 20007455, 22823520]
PRKCE (Protein kinase C epsilon type) acts on SLC25A4 [HPRD, PhosphoPoint; PMID 12663490]
PTPN11 (Tyrosine-protein phosphatase non-receptor type 11) inhibits SLC25A4 [SIGNOR; PMID 29255148]
TSPO2 (Translocator protein 2) activates SLC25A4 [SIGNOR; PMID 30061676]
FOXP3 (Forkhead box protein P3) regulates transcription of SLC25A4 [HTRIdb; PMID 20554955]
MECP2 (Methyl-CpG-binding protein 2) represses transcription of SLC25A4 [Pavlidis2021; PMID 20504995]
MYC (Myc proto-oncogene protein) induces transcription of SLC25A4 [TFactS; PMID 11085504]
YY1 (Transcriptional repressor protein YY1) represses transcription of SLC25A4 [ExTRI, NTNU.Curated, Pavlidis2021; PMID 20504995]
Transcription factors without a cited paper, each regulates transcription of SLC25A4: E2F4 [PAZAR, RegNetwork, TRED, DoRothEA confidence A]
Phosphorylation at Tyr195 by LCK [PhosphoSite, REACH, Sparser; PMID 20007455, 22823520, 26210498]; SRC [PhosphoSite, Sparser; PMID 20007455, 22823520]
Binding partners, no direction known: AR [Cui2007, HPRD, NetPath, SPIKE, Wang; PMID 12039962, 16713569]; BAX [HPRD, Lit-BM-17, SPIKE; PMID 9748162, 16189514]; NR3C1 [HPRD, SPIKE; PMID 12039962, 16189514]

Intercellular roles and location: intracellular, receptor, transmembrane
NetPath pathways: Androgen receptor (AR)